MNXR102733: PI45PLC 18 0 18 0

Reaction: 1D-myo-inositol 1,4,5-trisphosphate (MNXM1103971) + Dag hs 18 0 18 0 (MNXM146135) = Pail45p hs 18 0 18 0 (MNXM147561) + H2O (WATER)
Not balanced or not checked.
Compounds:
- 1D-myo-inositol 1,4,5-trisphosphate (MNXM1103971; chebi:203600), C6H9O15P3, charge -6, SMILES O=P([O-])([O-])O[C@@H]1[C@H](O)[C@H](O)[C@@H](OP(=O)([O-])[O-])[C@H](OP(=O)([O-])[O-])[C@H]1O
- Dag hs 18 0 18 0 (MNXM146135; biggM:dag_hs_18_0_18_0)
- Pail45p hs 18 0 18 0 (MNXM147561; biggM:pail45p_hs_18_0_18_0)
- H2O (WATER; mnx:WATER), H2O, charge 0, SMILES [H]O[H]

The same reaction in each source database:
- BiGG PI45PLC_18_0_18_0 (PI45PLC 18 0 18 0): H+ + 1D myo Inositol 1 4 5 trisphosphate C6H9O15P3 + Dag hs 18 0 18 0[c] = H2O H2O + Pail45p hs 18 0 18 0[c]
